Target: ARHGAP5
Organism: Homo sapiens
Identifier: Q13017
Protein name: Rho GTPase-activating protein 5

Regulation collected from pathway and interaction resources:
- RHOA (Transforming protein RhoA) inhibits ARHGAP5 [Adhesome, HINT, HPRD; PMID 10592173, 12842009, 8537347, 9407060, 32203420]
- SRC (Proto-oncogene tyrosine-protein kinase Src) activates ARHGAP5 [Adhesome, PhosphoSite, REACH, RLIMS-P, SIGNOR, Wang, iPTMnet; PMID 10592173, 7542246, 24858043, 9819392]
- PTK6 (Protein-tyrosine kinase 6) activates ARHGAP5 [PhosphoSite, SIGNOR, iPTMnet; PMID 10713673, 18829532]
- INSR (Insulin receptor) acts on ARHGAP5 [PhosphoSite, iPTMnet, phosphoELM; PMID 12705864]
- PTK2B (Protein-tyrosine kinase 2-beta) acts on ARHGAP5 [Adhesome, HPRD, PhosphoPoint; PMID 10713673]
- PTPN11 (Tyrosine-protein phosphatase non-receptor type 11) acts on ARHGAP5 [DEPOD; PMID 15169898]
- RAC1 (Ras-related C3 botulinum toxin substrate 1) activates ARHGAP5 [Adhesome, Wang; PMID 10873807]
- THY1 (Thy-1 membrane glycoprotein) inhibits ARHGAP5 [Adhesome, Wang; PMID 10592173]
- Signalling regulators without a cited paper, each activates ARHGAP5: ARHGEF1, ARHGEF5, CACNA1A, TRIO, VAV1 [Wang]
- AR (Androgen receptor) regulates transcription of ARHGAP5 [HTRIdb; PMID 20610535]
- FOXP3 (Forkhead box protein P3) regulates transcription of ARHGAP5 [HTRIdb; PMID 20554955]
- TP73 (Tumor protein p73) regulates transcription of ARHGAP5 [HTRIdb; PMID 21245298]
- hsa-miR-486 targets the mRNA of ARHGAP5 [miRTarBase; PMID 23474761]
- hsa-miR-494-3p targets the mRNA of ARHGAP5 [miRTarBase; PMID 24316134]
- Phosphorylation at Tyr306 by INSR [KEA, PhosphoSite, phosphoELM; PMID 12705864]
- Phosphorylation at Tyr1109 by SRC [PhosphoSite, REACH, RLIMS-P, SIGNOR; PMID 24858043, 9819392]; PTK6 [PhosphoSite, SIGNOR; PMID 18829532]
- Binding partners, no direction known: ITGA5 [Adhesome, HPRD; PMID 8537347]; ITGB1 [Adhesome, HPRD; PMID 8537347]; RASA1 [Adhesome, HPRD; PMID 10713673, 8537347]; SMURF2 [HINT, HPRD, SPIKE; PMID 33961781, 15231748]

Intercellular roles and location: intracellular, plasma membrane
NetPath pathways: Epidermal growth factor receptor (EGFR)